Gut Microbiota, Microbial Metabolites and Human Physical Performance
Gut Microbiota, Microbial Metabolites and Human Physical Performance. Sanna Lensu, et al. Metabolites. 2021 Nov;11(11):716. PMC8619554, F1

Examples of the metabolites produced by the gut microbiota (GM), and some effects of these metabolites on the bodily functions of the host. Diet and exercise are known to modulate the composition, species richness and diversity of the GM, which further leads to alterations in the production of the microbial metabolites. For example, the GM affect the metabolism of tyrosine and tryptophan that are precursors of dopamine and serotonin, respectively. Within the gut, for instance, dopamine affects the innate immune system and serotonin plays a critical role in regulating gut peristalsis. However, these gut-derived classical neurotransmitters can also have direct effects on the brain. The possible pathways include direct signaling via enteric nervous system (ENS), autonomic nervous system (ANS) and the vagus nerve, or via aryl hydrocarbon receptor-mediated pathway, or via still unknown pathways. Additionally, the GM can alter the production of several other neurotransmitters and neuropeptides. In the brain, these regulate, e.g., satiety, reward, and cognition. The GM produce short-chain fatty acids (SCFA) from the dietary fiber, for instance. These metabolites can regulate various functions in the gastrointestinal tract and affect the ENS. The SCFA can penetrate through blood brain barrier (BBB) into the brain, and have direct effects on, e.g., stimulating brain neurotrophic factors, diminishing inflammation and enhancing satiety. The SCFA together with bile acids regulate glucose and fat metabolism favorably in the liver. However, the metabolites can also be health risk factors for disease conditions. The GM-produced trimethyl amine is further converted to trimethylamineoxidase (TMAO) in the liver. TMAO has been associated with cardiovascular diseases. In addition to TMAO, the GM-produced asymmetric dimethylarginine (ADMA) is associated with cardiovascular disease outcomes under a broad range of circumstances. Higher serum ADMA may be a result of excessively metabolized proteins by the GM. In general, the GM play a critical role in regulating the innate systems, and several metabolites produced by the GM can either directly increase or decrease host inflammation. For instance, the production of SCFA can importantly reduce systemic inflammation, which improves the integrity of the gut epithelia and BBB. Abbreviations: ADMA, asymmetric dimethylarginine; ANS, autonomic nervous system; BBB, blood brain barrier; ENS, enteric nervous system; GM, gut microbiota; SCFA, short-chain fatty acids; TMA, trimethyl amine; TMAO, trimethylamineoxidase.
